clivorine
Homo sapiens, Comparative Toxicogenomics Database, MeSH C028677

Clivorine results in decreased expression of mRNA:
- GCLM, SQSTM (PMID 25881548)

Clivorine results in decreased expression of protein:
- BCL2L1 (PMID 19437449)

Clivorine results in increased cleavage of protein:
- CASP3 (PMID 19437449)

Clivorine results in increased activity of protein:
- CASP9 (PMID 19437449)

Clivorine affects the localization of protein:
- CYCS (PMID 19437449)

Clivorine results in increased expression of mRNA:
- KEAP1 (PMID 25881548)

Interactions in context:
- EGF protein inhibits the reaction [clivorine results in decreased expression of BCL2L1 protein] (PMID 19437449)
- EGF protein inhibits the reaction [clivorine results in increased cleavage of CASP3 protein] (PMID 19437449)
- EGF protein inhibits the reaction [clivorine results in increased activity of CASP9 protein] (PMID 19437449)
- EGF protein inhibits the reaction [clivorine affects the localization of CYCS protein] (PMID 19437449)
- EGF protein results in decreased susceptibility to clivorine (PMID 19437449)
- [clivorine co-treated with Quercetin] results in increased expression of GCLC mRNA (PMID 25881548)
- pyrazolanthrone inhibits the reaction [[clivorine co-treated with Quercetin] results in increased expression of GCLC mRNA] (PMID 25881548)
- pyrazolanthrone inhibits the reaction [Quercetin inhibits the reaction [clivorine results in decreased expression of GCLM mRNA]] (PMID 25881548)
- Quercetin inhibits the reaction [clivorine results in decreased expression of GCLM mRNA] (PMID 25881548)
- Quercetin inhibits the reaction [clivorine results in decreased expression of SQSTM mRNA] (PMID 25881548)

Effects on cell and tissue processes:
- Buthionine Sulfoximine affects the reaction [Quercetin inhibits the reaction [clivorine results in increased cell death]], in Liver, Cell Line (PMID 25881548)
- clivorine results in increased cell death, in Liver, Cell Line (PMID 25881548)
- pyrazolanthrone inhibits the reaction [Quercetin inhibits the reaction [clivorine results in increased cell death]], in Liver, Cell Line (PMID 25881548)
- Quercetin inhibits the reaction [clivorine results in increased cell death], in Liver, Cell Line (PMID 25881548)
- SQSTM1 protein affects the reaction [Quercetin inhibits the reaction [clivorine results in increased cell death]], in Liver, Cell Line (PMID 25881548)
- zinc protoporphyrin inhibits the reaction [Quercetin inhibits the reaction [clivorine results in increased cell death]], in Liver, Cell Line (PMID 25881548)
